Pathway figure: Differential gene expression patterns related to chlorophyll synthesis and degradation
Paper: Combined Transcriptomic and Metabolomic Analysis of the Coloration Mechanism in Colored-Leaf Osmanthus fragrans ‘Jinyu Guihua’. Peng Guo, et al. Plants (Basel). 2026 Feb;15(3). PMC12899723, F8

Caption: Differential gene expression patterns related to chlorophyll synthesis and degradation. Note: The scale bar represents gene expression patterns (red: up, blue: down, white: no change, normalized signal intensity: −1.0 to 1.5, consistent with the color change from blue to red); Red dotted line: chlorophyll degradation pathway
